Organism: Caenorhabditis elegans

Receptors in cell-cell communication lists:
- daf-2 (Insulin-like receptor): listed by Armingol 2022; Insulin signaling; secreted; ILP to IGFR; literature supported

Ligand: ins-31